5,6-dihydroxyindole (Homo sapiens): relations recorded in HumanCyc
Pathway Commons derived these pairs by rule from the database's reactions. Any PMIDs belong to those reactions, and may not test the pair.

5,6-dihydroxyindole is produced from D-dopachrome(1-).